# Ketone
KEGG compound C01450
Also called: R-CO-R'

Properties:
- Formula: COR2

Reactions:
- Secondary alcohol + NAD+ <=> Ketone + NADH + H+ (R00624, EC 1.1.1.1)
- Secondary alcohol + Oxygen <=> Ketone + Hydrogen peroxide (R02277, EC 1.1.3.18)
- Cyanohydrin <=> Ketone + Cyanide ion (R02811, EC 4.1.2.10, 4.1.2.11)
- Secondary alcohol + NADP+ <=> Ketone + NADPH + H+ (R03557, EC 1.1.1.184)
- Secondary alcohol <=> Ketone (R09468)
- Ketone <=> Diketone (R09469)
- Nitroalkane + H2O + Oxygen <=> Ketone + Nitrite + Hydrogen peroxide (R10389, EC 1.7.3.1)
- Secondary alcohol + Coenzyme F420 <=> Ketone + Reduced coenzyme F420 (R10574, EC 1.1.98.5)
- Secondary-alkyl amine + NAD+ + H2O <=> Ketone + NADH + Ammonia + H+ (R13021, EC 1.4.1.28)
- Secondary-alkyl amine + NADP+ + H2O <=> Ketone + NADPH + Ammonia + H+ (R13022, EC 1.4.1.28)

Pathways:
- Cutin, suberine and wax biosynthesis (map00073)
- Biosynthesis of secondary metabolites (map01110)

Comment:
- Generic compound in reaction hierarchy

Cross-references:
- PubChem: 4627
